An enzyme

[Reaction]
1,2-epoxymenth-8-ene + H2O = menth-8-ene-1,2-diol

[Reactions in KEGG]
Limonene-1,2-epoxide + H2O <=> Limonene-1,2-diol (R05784)
(4S)-Limonene-1,2-epoxide + H2O <=> (1R,2R,4S)-Limonene-1,2-diol (R09387)

[Substrates]
1,2-epoxymenth-8-ene; H2O

[Products]
menth-8-ene-1,2-diol

[Pathways]
Limonene and pinene degradation (map00903)
Microbial metabolism in diverse environments (map01120)

The enzyme described above: limonene-1,2-epoxide hydrolase
EC 3.3.2.8
Class: Hydrolases > Acting on ether bonds > Ether hydrolases
Systematic name: 1,2-epoxymenth-8-ene hydrolase
Also called: limonene oxide hydrolase

[Comment]
Involved in the monoterpene degradation pathway of the actinomycete Rhodococcus erythropolis. The enzyme hydrolyses several alicyclic and 1-methyl-substituted epoxides, such as 1-methylcyclohexene oxide, indene oxide and cyclohexene oxide. It differs from the previously described epoxide hydrolases [EC 3.3.2.4 (trans-epoxysuccinate hydrolase), EC 3.3.2.6 (leukotriene-A4 hydrolase), EC 3.3.2.7 (hepoxilin-epoxide hydrolase), EC 3.3.2.9 (microsomal epoxide hydrolase) and EC 3.3.2.10 (soluble epoxide hydrolase)] as it is not inhibited by 2-bromo-4'-nitroacetophenone, diethyl dicarbonate, 4-fluorochalcone oxide or 1,10-phenanthroline. Both enantiomers of menth-8-ene-1,2-diol [i.e. (1R,2R,4S)-menth-8-ene-1,2-diol and (1S,2S,4R)-menth-8-ene-1,2-diol] are metabolized.

[Orthologs]
limonene-1,2-epoxide hydrolase (K10533)

[History]
EC 3.3.2.8 created 2001

[References]
van der Werf MJ et al. Limonene-1,2-epoxide hydrolase from Rhodococcus erythropolis DCL14 belongs to a novel class of epoxide hydrolases. J Bacteriol 180:5052-7 (1998) PMID:9748436
Barbirato F et al. The Rhodococcus erythropolis DCL14 limonene-1,2-epoxide hydrolase gene encodes an enzyme belonging to a novel class of epoxide hydrolases. FEBS Lett 438:293-6 (1998) PMID:9827564
van der Werf MJ et al. Rhodococcus erythropolis DCL14 contains a novel degradation pathway for limonene. Appl Environ Microbiol 65:2092-102 (1999) PMID:10224006
